TAB2: pathway-derived functional interactions
Reactome functional interaction network. Organism: Homo sapiens.

TAB2 acts on [activation, catalysis] MAP2K3, MAP2K6.
TAB2 acts on [activation, same complex, shared input] IRAK1, IRAK2, NOD1, NOD2, RIPK2.
TAB2 acts on [activation] ERC1, HIPK2, NLK.
TAB2 acts on [catalysis, same complex, shared input] BCL10, CARD11, MALT1, PDPK1.
TAB2 acts on [catalysis] MAP2K4, MAP2K7, RPS27A, UBA52, UBB, UBC.
TAB2 acts on and is acted on by [activation, catalysis, same complex, shared input] TRAF6, UBE2N, UBE2V1.
TAB2 acts on and is inhibited (-) by [activation, catalysis, inhibition, same complex, shared input] IKBKG.
TAB2 acts on and is inhibited (-) by [activation, catalysis, inhibition] CHUK, IKBKB.
TAB2 is acted on by [activation, shared input] XIAP.
TAB2 is acted on by [activation] BMP2, BMP4, BMPR1A, BMPR1B, BMPR2, HJV, RGMA, RGMB, SMAD7, STRAP, TGFBR1, TGFBR2, WNT1.
TAB2 is functionally linked, without direction, to [same complex, same reaction] TAB1.
TAB2 is functionally linked, without direction, to [same complex, shared input] ALPK1, BIRC2, BIRC3, CD14, ERBB4, LY96, MAP3K3, NCOR1, PRKCQ, RBCK1, RIPK1, RNF31, SHARPIN, TICAM1, TICAM2, TIFA, TLR3, TLR4, TNF, TNFRSF1A, TRADD, TRAF2.
TAB2 is functionally linked, without direction, to [same reaction] TAB3.
TAB2 is inhibited by (-) [inhibition, same complex, same reaction, shared input] MAP3K7.
TAB2 is inhibited by (-) [inhibition] CYLD, MAPK11, MAPK14, SMAD6, TNFAIP3, USP18.